GRP18, glycine-rich protein 18 (Arabidopsis thaliana)

Lipid-related gene in the LIPID MAPS Proteome Database (LMP010427). Gene ID 830645. UniProt Q9LY10.

Synonyms: ATGRP-8; ATGRP18; glycine-rich protein 18; GRP18; T2I1.230; T2I1_230
GO function: lipid binding (ISS)
GO component: integral component of membrane (IEA); monolayer-surrounded lipid storage body (IEA)
Domains: Oleosin